Pathway figure: SMYD2-mediated pathways in PKD1-mutant renal epithelial cells and kidneys
Paper: Lysine Methyltransferases SMYD2 and SMYD3: Emerging Targets in Kidney Diseases. Xinyu Du, et al. Kidney Dis (Basel). 2025;11(1). PMC12334150, F2
Automatic matches of the figure's words to Homo sapiens gene names (unchecked): TNF, SMYD2, STAT3, SMAD3, COL1A1

Caption: SMYD2-mediated pathways in PKD1-mutant renal epithelial cells and kidneys. In PKD1-mutant renal epithelial cells and kidneys, upregulated SMYD2 contributes to cyst growth and fibrosis through multiple signaling mechanisms. SMYD2 methylates the p65 subunit of NF-κB and STAT3, enhancing their activation. It modulates cytokine networks through two independent positive feedback loops: the SMYD2-STAT3-IL-6-SMYD2 axis and the SMYD2-NF-κB p65-TNFα-SMYD2 axis, thereby amplifying pro-inflammatory and proliferative signaling to promote cystogenesis. Additionally, TGF-β/Smad3 signaling upregulates SMYD2 transcription. In turn, SMYD2 enhances fibrotic gene expression via histone methylation, establishing a SMYD2-TGF-β-Smad3-SMYD2-positive feedback loop that drives renal fibrosis. Key downstream targets include fibronectin (Fn), collagen I (Col1a1), and alpha-smooth muscle actin (α-SMA)
